CTSS (cathepsin S)
Signalling relations curated in SPIKE. Organism: Homo sapiens.

- Member of: Cathepsin B-related (family)
- Upstream: SPI1 regulates (effect not stated) CTSS by transcription regulation [Wang 2006, PMID 16365419]
- Downstream: CTSS activates (+) BID by proteolytic processing [Cirman 2004, PMID 14581476]
- Interacts with: SERPINB4 (IP) [PMID 16189514]; SERPINB3 (IP) [PMID 16189514]; CST3 (IP) [PMID 16713569]